BLID (Homo sapiens): relations recorded in Comparative Toxicogenomics Database

BLID is affected by (-)-epigallocatechin 3-gallate [PMID 22079256]; aflatoxin B1 [PMID 27153756]; chromium(6+) [PMID 30690063]; mercury dichloride [PMID 27188386]; microcystin-LR [PMID 29518473]; perfluorooctane-1-sulfonic acid [PMID 27153767]; potassium chromate [PMID 22079256, 22714537]; silicon dioxide [PMID 25895662]; thimerosal [PMID 27188386].